MNXR170879: reaction in the MetaNetX namespace

Reaction: methylglyoxal + dGTP = N(2)-(1-hydroxy-2-oxopropyl)-dGTP
Mass and charge balanced.
Compounds:
- methylglyoxal (MNXM310; chebi:17158), C3H4O2, charge 0, SMILES CC(=O)C=O
- dGTP (MNXM344; chebi:61429), C10H12N5O13P3, charge -4, SMILES NC1=NC2=C(N=CN2[C@H]2C[C@H](O)[C@@H](COP(=O)([O-])OP(=O)([O-])OP(=O)([O-])[O-])O2)C(=O)N1
- N(2)-(1-hydroxy-2-oxopropyl)-dGTP (MNXM746495; chebi:141569), C13H16N5O15P3, charge -4, SMILES CC(=O)C(O)NC1=NC2=C(N=CN2[C@H]2C[C@H](O)[C@@H](COP(=O)([O-])OP(=O)([O-])OP(=O)([O-])[O-])O2)C(=O)N1

The same reaction in each source database:
- Rhea 57212: dGTP + methylglyoxal = N(2)-(1-hydroxy-2-oxopropyl)-dGTP
